Reaction: NADH (MNXM10) + H(+) (MNXM1) + O2 (MNXM735438) + 4-methylphenol (MNXM828) = NAD(+) (MNXM8) + 4-methylcatechol (MNXM961) + H2O (WATER)
Mass and charge balanced.
Compounds:
- NADH (MNXM10; chebi:57945), C21H27N7O14P2, charge -2, SMILES NC(=O)C1=CN([C@@H]2O[C@H](COP(=O)([O-])OP(=O)([O-])OC[C@H]3O[C@@H](N4C=NC5=C4N=CN=C5N)[C@H](O)[C@@H]3O)[C@@H](O)[C@H]2O)C=CC1
- H(+) (MNXM1; mnx:PROTON), H, charge 1, SMILES [H+]
- O2 (MNXM735438; chebi:15379), O2, charge 0, SMILES O=O
- 4-methylphenol (MNXM828; chebi:17847), C7H8O, charge 0, SMILES CC1=CC=C(O)C=C1
- NAD(+) (MNXM8; chebi:57540), C21H26N7O14P2, charge -1, SMILES NC(=O)C1=CC=C[N+]([C@@H]2O[C@H](COP(=O)([O-])OP(=O)([O-])OC[C@H]3O[C@@H](N4C=NC5=C4N=CN=C5N)[C@H](O)[C@@H]3O)[C@@H](O)[C@H]2O)=C1
- 4-methylcatechol (MNXM961; chebi:17254), C7H8O2, charge 0, SMILES CC1=CC(O)=C(O)C=C1
- H2O (WATER; mnx:WATER), H2O, charge 0, SMILES [H]O[H]

The same reaction in each source database:
- MetaCyc: H+ + 4-methylphenol + NADH + dioxygen => 4-methylcatechol + NAD+ + H2O
- ModelSEED: NADH + O2 + H+ + p-Cresol = H2O + NAD + 4-Methylcatechol

Names: m-cresol-methylcatechol; toluene-3-monooxygenase; M-CRESOL-METHYLCATECHOL-RXN.c; toluene 4-monooxygenase
EC numbers: 1.14.13.-; 1.14.13.236 (toluene 4-monooxygenase)
Source identifiers: MetaCyc M-CRESOL-METHYLCATECHOL-RXN, ModelSEED rxn20067
MetaNetX MNXR116037
